Pathway figure: Signalling pathways implicated in age-related metabolic decline
Paper: Growth factor, energy and nutrient sensing signalling pathways in metabolic ageing. Lucia Bettedi, et al. Biogerontology. 2017;18(6):913-929. PMC5684302, F1
Automatic matches of the figure's words to Homo sapiens gene names (unchecked): IGF1, PIK3CA, PIK3CB, PIK3CD, PIK3CG, PIK3R3, PIK3R4, PIK3R5, PIK3R6, PIK3R1, PIK3R2, MTOR, PRKAA1, PRKAA2, PRKAB1, PRKAB2, PRKAG1, PRKAG2, PRKAG3

Caption: Signalling pathways implicated in age-related metabolic decline. Calorie restriction is the most potent environmental intervention that improves the metabolic profile and extends healthspan and lifespan of various animal species. Calorie restriction is thought to be suppressing the GH/IGF-1, insulin/PI3K, and mTOR pathways and activating the AMPK pathway. These pathways provide potential targets for therapeutic intervention to improve metabolic homeostasis at old age. Pointed arrows indicate activatory and blunt arrows inhibitory actions
